Curated chemical-gene interactions, Comparative Toxicogenomics Database
Organism: Rattus norvegicus

The compound results in decreased expression of protein:
- Edn1, Fgf2, Il1b, Il6, Mmp2, Mmp9, Tgfb1, Tnf, Tnfrsf1b, Vegfa (PMID 26469778)
- Mmp12 (PMID 33545548)

The compound results in decreased secretion of protein:
- Il17a, Il1b, Il6, Tnf (PMID 29454913)
- Sftpa1, Sftpb, Sftpc, Sftpd (PMID 27699176)
- Muc5ac (PMID 32344236)

The compound affects the expression of protein:
- Atp5f1b, Calm1, Col1a2, Hspa5, Sod1, Xdh (PMID 27146975)

The compound results in increased expression of mRNA:
- Sftpa1, Sftpb, Sftpc, Sftpd (PMID 27699176)
- Pparg (PMID 27562320)
- Timp1 (PMID 26469778)

The compound affects the expression of mRNA:
- Ache, Adra2b, Adrb1, Calm1, Mapk14 (PMID 27146975)

The compound results in decreased expression of mRNA:
- Mmp2, Mmp9 (PMID 26469778)

The compound results in decreased phosphorylation of protein:
- Rela (PMID 33545548)
- Stat3 (PMID 29454913)

The compound results in increased expression of:
- Foxp3 (PMID 29454913)

The compound results in increased secretion of protein:
- Il10 (PMID 29454913)

The compound results in decreased expression of:
- Rorc (PMID 29454913)

The compound results in increased phosphorylation of protein:
- Stat5a (PMID 29454913)

The compound results in increased expression of protein:
- Timp1 (PMID 26469778)

Interactions in context:
- the compound results in increased expression of and results in increased phosphorylation of PPARG protein (PMID 27562320)

Effects on cell and tissue processes:
- the compound results in decreased negative regulation of T-helper 17 type immune response, in Lung, Th17 Cells (PMID 29454913)
- the compound results in increased positive regulation of CD4-positive, CD25-positive, alpha-beta regulatory T cell differentiation involved in immune response, in Lung, T-Lymphocytes, Regulatory (PMID 29454913)
- the compound results in increased positive regulation of superoxide dismutase activity, in Lung (PMID 27562320)

Compound: Bu-Fei-Yi-Shen (MeSH C574914)
